Text mining of the figure suggests these Homo sapiens genes: TSR1, TSR2, TSR3

Caption: (A) Biosynthetic gene cluster and (B) proposed biosynthetic pathway of stipitatic acid. (C) The proposed mechanisms of the TropC catalyzed reaction. Formation of the shunt product trihydroxybenzaldehyde is shown in the box
Paper: Discovery
of Noncanonical Iron and 2-Oxoglutarate
Dependent Enzymes Involved in C–C and C–N Bond Formation
in Biosynthetic Pathways. Yaoyao Shen, et al. ACS Bio Med Chem Au. 2025 Apr 16;5(2). PMC12006828, F15
Pathway figure: Biosynthetic gene cluster and (B) proposed biosynthetic pathway of stipitatic acid
